Target: CCDC106
Organism: Homo sapiens
Identifier: Q9BWC9
Protein name: Coiled-coil domain-containing protein 106

Regulation collected from pathway and interaction resources:
- CSNK2B (Casein kinase II subunit beta) acts on CCDC106 [PhosphoSite; PMID 30885251]
- Phosphorylation at Ser130 by CSNK2B [PhosphoSite]
- Phosphorylation at Ser147 by CSNK2B [PhosphoSite]
- Binding partners, no direction known: ATF4 [HPRD, HuRI, InnateDB, IntAct; PMID 16169070, 25416956, 29892012, 31515488, 32296183]; FAM9B [HuRI, IntAct; PMID 25416956, 31515488, 32296183]; TP53 [BioGRID, HINT, HPRD, IntAct, Lit-BM-17, SPIKE; PMID 20159018, 30885251, 16169070]

Intercellular roles and location: intracellular